Pathway figure: Role, regulation and inhibitors of enzyme GlmS in Escherichia coli
Paper: Two Small RNAs Conserved in Enterobacteriaceae Provide Intrinsic Resistance to Antibiotics Targeting the Cell Wall Biosynthesis Enzyme Glucosamine-6-Phosphate Synthase. Muna A. Khan, et al. Front Microbiol. 2016;7:908. PMC4908143, F1

Caption: Role, regulation and inhibitors of enzyme GlmS in Escherichia coli. (A) Key role of enzyme GlmS in the hexosamine pathway and its inhibition by antibiotics. GlmS catalyzes synthesis of GlcN6P from fructose-6-phosphate and glutamine. When available, amino sugars such as GlcN can be taken up and converted to GlcN6P bypassing the need for GlmS. GlcN6P is further converted by enzymes GlmM and GlmU to UDP-GlcNAc, which is the last common precursor for synthesis of peptidoglycan and lipopolysaccharides (LPS). The dipeptide antibiotics Nva-FMDP and bacilysin require peptide transporters such as Dpp for uptake. Intracellular hydrolysis releases the active C-terminal moieties FMDP and anticapsin, which inhibit GlmS through covalent binding to a residue in the glutamine binding pocket. (B) Structures of the dipeptide antibiotics bacilysin and Nva-FMDP. (C) Feedback regulation of GlmS synthesis by small RNAs GlmY and GlmZ and adapter protein RapZ in E. coli (, ). GlmZ base-pairs with the glmS 5′-UTR enhancing translation and stabilizing the transcript. Alternatively, GlmZ is bound by adapter protein RapZ and recruited to cleavage by RNase E. The decision on the fate of GlmZ is made by the homologous decoy sRNA GlmY. Upon GlcN6P scarcity, GlmY accumulates and sequesters RapZ thereby counteracting cleavage of GlmZ by RNase E.
